Type: protein
Organism: Homo sapiens

Targets:
[this protein] up-regulates ACVR1 by binding. PMID 9748228
[this protein] up-regulates ACVR1B by phosphorylation. PMID 12682303
[this protein] up-regulates the activity of SMAD2 by phosphorylation. PMID 34003511

Regulator: ACVR2A
Identifier: P27037
Protein name: Activin receptor type-2A